Chloroquine
Chlorocebus aethiops, Comparative Toxicogenomics Database, MeSH D002738

Chloroquine results in decreased glycosylation of protein:
- ACE2 (PMID 16115318)

Effects on cell and tissue processes:
- [Chloroquine affects endosome organization] which affects early endosome, in Vero Cells (PMID 32194981)
- [Chloroquine affects endosome organization] which affects endolysosome, in Vero Cells (PMID 32194981)
- Chloroquine results in decreased endosome lysis involved in viral entry into host cell, in Vero Cells (PMID 31251958)
- Chloroquine affects endosome organization, in Vero Cells (PMID 32194981)
- Chloroquine results in decreased intracellular transport of virus, in Vero Cells (PMID 32194981)
- [Chloroquine results in decreased viral life cycle] which results in decreased intracellular transport of virus, in Vero Cells (PMID 32194981)
- Chloroquine results in decreased viral entry into host cell, in Vero Cells (PMID 32194981)
- [Chloroquine results in decreased viral life cycle] which results in decreased viral entry into host cell, in Vero Cells (PMID 32194981)
- Chloroquine results in decreased viral life cycle, in Vero Cells (PMID 16115318, 17176632, 32020029)
- Chloroquine results in decreased viral release from host cell, in Vero Cells (PMID 31251958)
- Chloroquine results in decreased viral RNA genome replication, in Vero Cells (PMID 31251958)
- Chloroquine results in decreased viral translation, in Vero Cells (PMID 31251958)
